phosphatidylcholine acyl editing (MetaCyc pathway; reactions matched in BKMS-react)

- 1-acylglycerophosphocholine O-acyltransferase (EC 2.3.1.23) [Homo sapiens LPCAT4, MBOAT1, MBOAT2, LPCAT3, LPCAT1, LPCAT2, PRDX6; Mus musculus Lpcat4, Mboat1, Mboat2, Lpcat3, Lpcat1, Lpcat2, Prdx6; Saccharomyces cerevisiae S288C ALE1, SLC1; Arabidopsis thaliana LPEAT1, LPEAT2, LPCAT1, LPCAT2]: acyl-CoA + 1-acyl-sn-glycero-3-phosphocholine = CoA + 1,2-diacyl-sn-glycero-3-phosphocholine
   note: natural substrates
   ids: KEGG R01318; MetaCyc 2.3.1.23-RXN; SABIO-RK 1532; BRENDA BR44022,BS454311
- 4-coumarate-CoA ligase (EC 6.2.1.12) [Arabidopsis thaliana 4CL1, 4CL2, 4CL3, 4CL4, 4CLL1, 4CLL2, 4CLL3, 4CLL6, 4CLL8]; long-chain-fatty-acid-CoA ligase (EC 6.2.1.3) [Homo sapiens ACSBG1, ACSBG2, ACSL1, ACSL3, ACSL4, ACSL5, ACSL6, SLC27A1, SLC27A2, SLC27A3, SLC27A4, SLC27A5; Mus musculus Acsbg1, Acsbg2, Acsl1, Acsl3, Acsl4, Acsl5, Acsl6, Slc27a1, Slc27a2, Slc27a3, Slc27a4, Slc27a5; Saccharomyces cerevisiae S288C FAA1, FAA2, FAA3, FAA4; Escherichia coli K-12 fadD; Arabidopsis thaliana LACS1, LACS2, LACS3, LACS4, LACS5, LACS6, LACS7, LACS8, LACS9; Bacillus subtilis subsp. subtilis str. 168 lcfA, lcfB]; phenylacetate-CoA ligase (EC 6.2.1.30) [Escherichia coli K-12 paaK]; OPC-8:CoA ligase (EC 6.2.1.B3); firefly luciferase (EC 1.13.12.7): ATP + a long-chain fatty acid + CoA = AMP + diphosphate + a long-chain fatty acyl-CoA
   note: general reaction; natural substrates
   ids: KEGG R00390,R01280; MetaCyc RXN-16380,RXN-7904,RXN-9623; SABIO-RK 10953,1496; BRENDA BR82,BS287
- galactolipase (EC 3.1.1.26) [Homo sapiens PNLIPRP2; Mus musculus Pnliprp2; Arabidopsis thaliana DGL, PLIP1, PLIP2, PLIP3]; phospholipase A1 (EC 3.1.1.32) [Homo sapiens ABHD3, DDHD1, LIPC, LIPG, LPL, PLA2G15, PLAAT1, PLAAT2, PLAAT3, PLAAT4, PLAAT5; Mus musculus Abhd3, Ddhd1, Lipc, Lipg, Lpl, Pla2g15, Plaat1, Plaat3, Plaat5; Escherichia coli K-12 pldA; Arabidopsis thaliana LCAT3, DAD1, DGL, PLIP1, PLIP2, PLIP3]; phospholipase A2 (EC 3.1.1.4) [Homo sapiens ABHD3, PLA2G1B, PLA2G4A, PLA2G4B, PLA2G4C, PLA2G4D, PLA2G4E, PLA2G4F, PLA2G3, PLA2G5, PLA2G2A, PLA2G2D; Mus musculus Abhd3, Pla2g1b, Pla2g4a, Pla2g4b, Pla2g4c, Pla2g4d, Pla2g4e, Pla2g4f, Pla2g3, Pla2g5, Pla2g2a, Pla2g2c; Saccharomyces cerevisiae S288C LPL1; Escherichia coli K-12 pldA; Arabidopsis thaliana PLA2-ALPHA, PLA2-BETA, PLA2-GAMMA, PLA2-DELTA]; lysophospholipase (EC 3.1.1.5) [Homo sapiens LIPC, ASPG, PLA2G4A, PLA2G4B, PLA2G4C, PLA2G15, PLB1, PNPLA6, PNPLA7, PNPLA8, PLA2G6; Mus musculus Lipc, Aspg, Pla2g4a, Pla2g4b, Pla2g4c, Pla2g15, Plb1, Pnpla6, Pnpla7, Pnpla8, Pla2g6; Saccharomyces cerevisiae S288C NTE1, PLB1, PLB2, PLB3; Escherichia coli K-12 pldB, tesA]: phosphatidylcholine + H2O = 1-acylglycerophosphocholine + a carboxylate
   note: natural substrates
   ids: KEGG R01313,R01315; MetaCyc PHOSPHOLIPASE-A2-RXN; SABIO-RK 1527; BRENDA BR15900,BS369720
- phospholipase A1 (EC 3.1.1.32) [Homo sapiens ABHD3, DDHD1, LIPC, LIPG, LPL, PLA2G15, PLAAT1, PLAAT2, PLAAT3, PLAAT4, PLAAT5; Mus musculus Abhd3, Ddhd1, Lipc, Lipg, Lpl, Pla2g15, Plaat1, Plaat3, Plaat5; Escherichia coli K-12 pldA; Arabidopsis thaliana LCAT3, DAD1, DGL, PLIP1, PLIP2, PLIP3]: phosphatidylcholine + H2O = 2-acylglycerophosphocholine + a fatty acid anion
   note: natural substrates, generic
   ids: KEGG R01316; MetaCyc PHOSPHOLIPASE-A1-RXN; BRENDA BS401650
Gene names in square brackets are Swiss-Prot proteins with that EC number.